MNXR123308: ribonuclease E

Reaction: 2 an mRNA fragment = RNase G degradation substrate mRNA + H2O
Not balanced or not checked.
EC numbers: 3.1.26.12 (ribonuclease E)

The same reaction in each source database:
- MetaCyc RXN0-6523: RNase G degradation substrate mRNA + H2O => 2 an mRNA fragment
- ModelSEED rxn46319: H2O + RNASE-G-DEGRADATION-SUBSTRATE-MRNA = 2 mRNA-Fragments
